Phosphate and sulfur in Bacillus subtilis
Subsystem of Immanuel2024 - Bacillus subtilis Levan Biosynthesis (BioModels MODEL2504110001), a genome-scale metabolic model of Bacillus subtilis. It holds 13 reactions and 7 genes.

reaction | equation | compartment | EC | gene rule | PMID
alkaline phosphatase Dihydroneopterin | 2 Amino 4 hydroxy 6 erythro 1 2 3 trihydroxypropyl dihydropteridine triphosphate + 3 H2O → 2 Amino 4 hydroxy 6 D erythro 1 2 3 trihydroxypropyl 7 8 dihydropteridine + 2 H + 3 Phosphate | cytoplasm or Unknown | 3.1.3.1 | BG10183 or BG10697 | -
alkaline phosphatase | Dihydroxyacetone_phosphate + H2O ⇌ Dihydroxyacetone + Phosphate | cytoplasm or Unknown | - | BG10183 or BG10697 | -
fmnRD dependent monooxygenase methanesulfonate | flavin mononucleotide reduced + Methanesulfonate + O2 → Formaldehyde + flavin_mononucleotide + H2O + H + Sulfite | cytoplasm or Unknown | 1.14.14.5 | BG10658 | -
sulfite reductase NADPH2 | 3 H2O + Hydrogen_sulfide + 3 NADP+ ⇌ 4 H + 3 Nicotinamide adenine dinucleotide phosphate reduced + Sulfite | cytoplasm or Unknown | 1.8.1.2 | BG14099 or BG14100 | -
FMN dependent monooxygenase ethanesulfonate | ethanesulfonate + flavin mononucleotide reduced + O2 → Acetaldehyde + flavin_mononucleotide + H2O + H + Sulfite | cytoplasm or Unknown | - | BG10658 | -
FMN dependent monooxygenase butanesulfonate | butanesulfonate + flavin mononucleotide reduced + O2 → Butanal + flavin_mononucleotide + H2O + H + Sulfite | cytoplasm or Unknown | 1.14.14.34, 1.14.14.5, 1.14.14. | BG10658 | -
FMN dependent monooxygenase hexanesulfonate | flavin mononucleotide reduced + hexanesulfonate + O2 → flavin_mononucleotide + H2O + H + hexanal + Sulfite | cytoplasm or Unknown | - | BG10658 | -
FMN dependent monooxygenase taurine | flavin mononucleotide reduced + O2 + Taurine → Aminoacetaldehyde + flavin_mononucleotide + H2O + H + Sulfite | cytoplasm or Unknown | 1.14.14.5 | BG10658 | -
FMN dependent monooxygenase sulfoacetate | flavin mononucleotide reduced + O2 + Sulfoacetate → flavin_mononucleotide + Glyoxylate + H2O + H + Sulfite | cytoplasm or Unknown | - | BG10658 | -
FMN dependent monooxygenase isethionate | flavin mononucleotide reduced + Isethionate + O2 → flavin_mononucleotide + Glycolaldehyde + H2O + H + Sulfite | cytoplasm or Unknown | - | BG10658 | -
inorganic diphosphatase | H2O + Diphosphate → H + 2 Phosphate | cytoplasm or Unknown | 3.6.1.1 | BG10014 | -
sulfate adenylyltransferase | ATP + H + Sulfate ⇌ Adenosine 5 phosphosulfate + Diphosphate | cytoplasm or Unknown | - | BG13378 | -
Trimetaphosphate hydrolase | H2O + Trimetaphosphate → H + Inorganic_triphosphate | cytoplasm or Unknown | - | - | -